Curated chemical-gene interactions, Comparative Toxicogenomics Database
Organism: Rattus norvegicus

The compound binds to protein:
- Drd2 (PMID 7878047)

Interactions in context:
- Haloperidol inhibits the reaction [the compound binds to DRD2 protein] (PMID 7878047)

Compound: iodosulpride (MeSH C045105)
